Reaction: NADP(+) + 3-Hydroxyglutaryl-[acp] methyl ester = 3-Ketoglutaryl-[acp] methyl ester + NADPH
Not balanced or not checked.
Compounds:
- NADP(+) (MNXM5; chebi:58349), C21H25N7O17P3, charge -3, SMILES NC(=O)C1=CC=C[N+]([C@@H]2O[C@H](COP(=O)([O-])OP(=O)([O-])OC[C@H]3O[C@@H](N4C=NC5=C4N=CN=C5N)[C@H](OP(=O)([O-])[O-])[C@@H]3O)[C@@H](O)[C@H]2O)=C1
- 3-Hydroxyglutaryl-[acp] methyl ester (MNXM741741; keggC:C20373), C6H9O4S*, charge 0, SMILES [*]SC(=O)CC(O)CC(=O)OC
- 3-Ketoglutaryl-[acp] methyl ester (MNXM725935; keggC:C20372), C6H7O4S*, charge 0, SMILES [*]SC(=O)CC(=O)CC(=O)OC
- NADPH (MNXM738702; chebi:57783), C21H26N7O17P3, charge -4, SMILES NC(=O)C1=CN([C@@H]2O[C@H](COP(=O)([O-])OP(=O)([O-])OC[C@H]3O[C@@H](N4C=NC5=C4N=CN=C5N)[C@H](OP(=O)([O-])[O-])[C@@H]3O)[C@@H](O)[C@H]2O)C=CC1

The same reaction in each source database:
- KEGG: 3-Ketoglutaryl-[acp] methyl ester + NADPH + H+ <=> 3-Hydroxyglutaryl-[acp] methyl ester + NADP+
- ModelSEED: NADPH + H+ + 3-Ketoglutaryl-[acp] methyl ester = NADP + 3-Hydroxyglutaryl-[acp] methyl ester

Names: 3-hydroxyglutaryl-[acp]-methyl-ester:NADP+ oxidoreductase; 3-oxoacyl-[acyl-carrier-protein] reductase
EC numbers: 1.1.1.100 (3-oxoacyl-[acyl-carrier-protein] reductase)
Source identifiers: KEGG R10116, ModelSEED rxn40015
MetaNetX MNXR150751
